# 2,4,5-Trimethoxy-1-allylbenzene
KEGG compound C17821
Also called: gamma-Asarone

[Properties]
  Formula: C12H16O3
  Exact mass: 208.1099
  Mol weight: 208.25

[Cross-references]
  CAS: 5353-15-1
  PubChem: 96024119
  ChEBI: 81353
  KNApSAcK: C00042628
  NIKKAJI: J391.784C
